Possible Homo sapiens genes, matched automatically to the figure's text: RHOA, VEGFA, STAT3, CCND1

Caption: Schematic diagram of effects of DCPIB on angiogenesis. DCPIB exerted anti-angiogenic effect on HUVECs by inhibiting the activation and expression of VEGFR2 and its downstream mediators including RhoA, CyclinD1, p-ERK and p-STAT3, which lead to decreased migration, proliferation and tube formation in endothelial cells.
Paper: 4-(2-Butyl-6,7-dichloro-2-cyclopentyl-indan-1-on-5-yl) oxobutyric acid inhibits angiogenesis via modulation of vascular endothelial growth factor receptor 2 signaling pathway. Tianli Zhou, et al. Front Cardiovasc Med. 2022;9:969616. PMC9537693, F8
Pathway figure: 4-(2-Butyl-6,7-dichloro-2-cyclopentyl-indan-1-on-5-yl) oxobutyric acid inhibits angiogenesis via modulation of vascular endothelial growth factor receptor 2 signaling pathway
